1-(9Z,12Z-octadecadienoyl)-2-hexadecanoyl-sn-glycero-3-phospho-(1'-sn-glycerol) (cpd25036) in ModelSEED biochemistry

formula C40H74O10P, charge -1, mass 746.0; SMILES CCCCC/C=C\C/C=C\CCCCCCCC(=O)OC[C@H](COP(=O)([O-])OC[C@@H](O)CO)OC(=O)CCCCCCCCCCCCCCC; InChIKey IYKXCQWBMRYBPI-WLGRLVTESA-M

Synonyms: 1-18:2-2-16:0-phosphatidylglycerol; 1-linoleoyl-2-palmitoyl-phosphatidylglycerol; 18:2-16:0-PG; phosphatidylglycerol (1-18:2-2-16:0)

MetaCyc CPD-8086

Formed in:
- H2O [inside] + ATP [inside] + 1-(9Z,12Z-octadecadienoyl)-2-hexadecanoyl-sn-glycero-3-phospho-(1'-sn-glycerol) [inside] => ADP [inside] + Phosphate [inside] + H+ [inside] + 1-(9Z,12Z-octadecadienoyl)-2-hexadecanoyl-sn-glycero-3-phospho-(1'-sn-glycerol) [outside] (rxn18213, EC 3.6.3.1)
- 1-18:1-2-16:0-phosphatidylglycerol <=> 2 H+ + 1-(9Z,12Z-octadecadienoyl)-2-hexadecanoyl-sn-glycero-3-phospho-(1'-sn-glycerol) (rxn24801, EC 1.14.99.-)
- O2 + 2 H+ + 1-18:1-2-16:0-phosphatidylglycerol + 2 Reduced-ferredoxins <=> 2 H2O + 1-(9Z,12Z-octadecadienoyl)-2-hexadecanoyl-sn-glycero-3-phospho-(1'-sn-glycerol) + 2 Oxidized-ferredoxins (rxn44865)
Consumed in:
- 1-(9Z,12Z-octadecadienoyl)-2-hexadecanoyl-sn-glycero-3-phospho-(1'-sn-glycerol) <=> 2 H+ + 1-(9Z,12Z,15Z-octadecatrienoyl)-2-hexadecanoyl-sn-glycero-3-phospho-(1'-sn-glycerol) (rxn24803, EC 1.14.99.-)
- 1-(9Z,12Z-octadecadienoyl)-2-hexadecanoyl-sn-glycero-3-phospho-(1'-sn-glycerol) <=> 2 H+ + 1-(9Z,12Z-octadecadienoyl)-2-(3E-hexadecenoyl)-sn-glycero-3-phospho-(1'-sn-glycerol) (rxn24805, EC 1.14.99.-)
- O2 + 2 H+ + 1-(9Z,12Z-octadecadienoyl)-2-hexadecanoyl-sn-glycero-3-phospho-(1'-sn-glycerol) + 2 Reduced-ferredoxins <=> 2 H2O + 1-(9Z,12Z-octadecadienoyl)-2-(3E-hexadecenoyl)-sn-glycero-3-phospho-(1'-sn-glycerol) + 2 Oxidized-ferredoxins (rxn42477)
- O2 + 2 H+ + 1-(9Z,12Z-octadecadienoyl)-2-hexadecanoyl-sn-glycero-3-phospho-(1'-sn-glycerol) + 2 Reduced-ferredoxins <=> 2 H2O + 1-(9Z,12Z,15Z-octadecatrienoyl)-2-hexadecanoyl-sn-glycero-3-phospho-(1'-sn-glycerol) + 2 Oxidized-ferredoxins (rxn46743)